Possible Homo sapiens genes, matched automatically to the figure's text: GATA3, RASA1

Caption: Isoprenoid Biosynthesis in Plastids.Dashed arrows represent multiple enzymatic steps. ABA, abscisic acid; GAP, glyceraldehyde 3-phosphate. MEP pathway enzymes (in boldface) are DXS, DXR, and HDR. The step inhibited by FSM is indicated.
Paper: A Mutant Impaired in the Production of Plastome-Encoded Proteins Uncovers a Mechanism for the Homeostasis of Isoprenoid Biosynthetic Enzymes in Arabidopsis Plastids. Úrsula Flores-Pérez, et al. Plant Cell. 2008 May;20(5):1303-1315. PMC2438453, F1
Pathway figure: Isoprenoid Biosynthesis in Plastids.Dashed arrows represent multiple enzymatic steps
